Curated chemical-gene interactions, Comparative Toxicogenomics Database
Organism: Rattus norvegicus

Effects on cell and tissue processes:
- the compound affects cell cycle, in Thyroid Gland, Cell Line (PMID 10401660)

Compound: (alpha-hydroxyfarnesyl)phosphonic acid (MeSH C080570)
